EC 5.3.1.31: sulfoquinovose isomerase

Reaction catalysed:
- 6-sulfo-beta-D-quinovose = 6-deoxy-6-sulfo-D-fructose
- 6-sulfo-beta-D-quinovose = 6-sulfo-D-rhamnose
Comments:
- The enzyme, characterized from the bacterium Escherichia coli, is involved in the degradation pathway of sulfoquinovose, the polar headgroup of sulfolipids found in the photosynthetic membranes of all higher plants, mosses, ferns, algae, and most photosynthetic bacteria, as well as the surface layer of some archaea.
Class: Isomerases (EC 5.-.-.-) > Intramolecular oxidoreductases (EC 5.3.-.-) > Interconverting aldoses and ketoses (EC 5.3.1.-)
Rhea reactions: 6-sulfo-beta-D-quinovose = 6-deoxy-6-sulfo-D-fructose (RHEA:40439); 6-sulfo-beta-D-quinovose = 6-sulfo-D-rhamnose (RHEA:70707)

Swiss-Prot proteins (6 in 6 organisms):
- Alkalicoccus urumqiensis (Bacillus urumqiensis): sqvD (A0A2P6MHU9)
- Clostridium sp. (strain MSTE9): sqvD (J1H1H5)
- Escherichia coli (strain K12): yihS (P32140)
- Priestia aryabhattai (Bacillus aryabhattai): sftI (A0A7W3RDA3)
- Priestia megaterium (strain ATCC 12872 / QMB1551) (Bacillus megaterium): sqvD (D5E1S9)
- Salmonella typhimurium (strain LT2 / SGSC1412 / ATCC 700720): yihS (Q8ZKT7)
